Pathway figure: Comparison of glycolysis in primitive anaerobic organisms and trypanosomatids
Paper: Evolution of energy metabolism and its compartmentation in Kinetoplastida. Véronique Hannaert, et al. Kinetoplastid Biol Dis. 2003;2:11-11. PMC317351, Figure 4

Caption: Comparison of glycolysis in primitive anaerobic organisms and trypanosomatids. The consumption of one glucose molecule through glycolysis generates two molecules of pyruvate, ATP and NADH. To maintain the redox balance (NAD+/NADH ratio) of the cell, NADH produced by GAPDH has to be oxidized to NAD+. In the simplest fermentation scheme, the lactic fermentation (panel A), which probably occurred in the primitive anaerobic organisms, NAD+ is stochiometrically regenerated by converting pyruvate into lactate by lactate dehydrogenase []. A variation of this primitive scheme, the "succinic fermentation" (Panel B), is the replacement of the reduction step (lactate dehydrogenase) by one carboxylation step (pyruvate carboxylase) followed by two reduction steps (MDH and FRD). The consequence of this adaptation is that one half of the PEP is converted into succinate to maintain the redox balance, while the other half can be used for biosynthetic pathways. In 1980, Gest [] proposed that the primitive FRD was soluble and NADH dependent, whereas none of the known present-day FRDs possess both characteristics. Interestingly, the trypanosome glycosomal FRD is soluble and NADH dependent []. Panel C shows the succinate product pathway recently characterized in the procyclic form of T. brucei, which ressembles primitive "succinic fermentation". The NAD+, NADH, ADP and ATP molecules produced by this pathway are bold faced and underlined, with a special attention to NAD+/NADH which are circled. For the boxed glycolytic metabolites (G-3-P, 1, 3BPGA, 3-PGA, PEP and/or pyruvate), two molecules are produced per glucose consumed. End products (lactate, succinate and acetate) are in white characters on a black background. The metabolic flux at each enzymic step, necessary to maintain stoichiometric relationships of all reactions in the cell (panels A and B) or compartment (panel C), is tentatively represented by arrows with different thickness. Abbreviations: 1, 3BPGA, 1,3-bisphosphoglycerate; DHAP, dihydroxyacetone phosphate; FBP, fructose 1,6-bisphosphate; F6P, fructose 6-phosphate; G-3-P, glyceraldehyde 3-phosphate; G6P, glucose 6-phosphate; OAA, oxaloacetate; PEP, phosphoenolpyruvate; 3-PGA, 3-phosphoglycerate. Enzymes are: 1, HXK; 2, glucose-6-phosphate isomerase; 3, PFK; 4, aldolase; 5, triosephosphate isomerase; 6, GAPDH; 7, PGK; 8, phosphoglycerate mutase; 9, enolase; 10, PYK; 11, lactate dehydrogenase; 12, pyruvate carboxylase; 13, MDH; 14, fumarase; 15, NADH-dependent FRD; 16, phosphoenolpyruvate carboxykinase.
